# Endoplasmic reticulum aminopeptidase 1 (gene ERAP1, UniProt Q9NZ08, HMDBP09219, locus 5q15); also called A-LAP, ARTS-1, Adipocyte-derived leucine aminopeptidase, Aminopeptidase PILS, PILS-AP, Puromycin-insensitive leucyl-specific aminopeptidase, Type 1 tumor necrosis factor receptor shedding aminopeptidase regulator

Organism: Homo sapiens
Type: enzyme
EC: 3.4.11.-
Location: Endoplasmic reticulum membrane; Single-pass type II membrane protein (Probable)
General function: Involved in proteolysis
Specific function: Aminopeptidase that plays a central role in peptide trimming, a step required for the generation of most HLA class I- binding peptides. Peptide trimming is essential to customize longer precursor peptides to fit them to the correct length required for presentation on MHC class I molecules. Strongly prefers substrates 9-16 residues long. Rapidly degrades 13-mer to a 9-mer and then stops. Preferentially hydrolyzes the residue Leu and peptides with a hydrophobic C-terminus, while it has weak activity toward peptides with charged C-terminus. May play a role in the inactivation of peptide hormones. May be involved in the regulation of blood pressure through the inactivation of angiotensin II and/or the generation of bradykinin in the kidney
Domains: Peptidase_M1 (PF01433)

## Associated metabolites
Bradykinin

## Gene Ontology
Function: ion binding; peptidase activity; peptidase activity, acting on l-amino acid peptides; metallopeptidase activity; cation binding; metal ion binding; binding; catalytic activity; hydrolase activity; transition metal ion binding; zinc ion binding
Process: metabolic process; protein metabolic process; macromolecule metabolic process; proteolysis

## References
PMID 19159218, PMID 15489334, PMID 12168954, PMID 12975309, PMID 9628581, PMID 10220586, PMID 11481040, PMID 11056387, PMID 15908954, PMID 16286653